Probable tRNA sulfurtransferase (gene THII, UniProt C0MGK8, HMDBP12327); also called Sulfur carrier protein ThiS sulfurtransferase, Thiamine biosynthesis protein ThiI, tRNA 4-thiouridine synthase

Organism: Streptococcus equi subsp. zooepidemicus H70
EC: 2.8.1.4
Specific function: Catalyzes the ATP-dependent transfer of a sulfur to tRNA to produce 4-thiouridine in position 8 of tRNAs, which functions as a near-UV photosensor. Also catalyzes the transfer of sulfur to the sulfur carrier protein ThiS, forming ThiS-thiocarboxylate. This is a step in the synthesis of thiazole, in the thiamine biosynthesis pathway. The sulfur is donated as persulfide by IscS.
Domains: ThiI (PF02568), THUMP (PF02926)

Associated metabolites
4-Thiouridine

Pathways
Biosynthesis of cofactors (map01240); Sulfur relay system (map04122); thiamine diphosphate biosynthesis; Thiamine metabolism (map00730)

Gene Ontology
Biological process: tRNA thio-modification; thiamine diphosphate biosynthetic process; thiamine biosynthetic process
Cellular component: cytoplasm
Molecular function: ATP binding; tRNA binding; tRNA adenylyltransferase activity; sulfurtransferase activity

References
PMID 19325880